phosphatidylinositol biosynthesis II (eukaryotes)

Organism: Homo sapiens
Source: HumanCyc (gene list; steps from MetaCyc)

Reactions in order:
1. myo-inositol + a CDP-diacylglycerol => H+ + CMP + an L-1-phosphatidyl-inositol (EC 2.7.8.11; 2.7.8.11-RXN)
   enzyme: phosphatidylinositol synthase, encoded by CDIPT; activated by Mn2+, Mg2+; inhibited by Zn2+, phosphate, Ca2+, diphosphate; located in endoplasmic reticulum membrane; evidence: experimental, PMID 8110188, 9407135. Note: The mammalian CDP-diacylglycerol--inositol 3-phosphatidyltransferase catalyzes the condensation of CDP-diacylglycerol and myo-inositol to form phosphatidylinositol and CMP. It is a member of the CDP-alcohol phosphatidyl transferase class-I family, and is an integral membrane protein found on the cytoplasmic side of the endoplasmic reticulum and the Golgi apparatus which is present in all mammalian cells [PMID 9370331]. The enzyme was purified from the microsomal fraction of human placenta and characterized [PMID 8110188]. Alternative splicing of this gene results in multiple transcript variants and protein isoforms.

Genes (1): CDIPT

Identifier: PWY-7625
Synonyms: L-1-phosphatidyl-inositol biosynthesis II (eukaryotes)
Pathway class: Phosphatidylinositol Biosynthesis
Linked pathways: a CDP-diacylglycerol -> CDP-diacylglycerol biosynthesis I; myo-inositol -> myo-inositol biosynthesis
Expected taxonomic range: Eukaryota
